Reaction catalysed:
- phosphoenolpyruvate + UDP-N-acetyl-alpha-D-glucosamine = UDP-N-acetyl-3-O-(1-carboxyvinyl)-alpha-D-glucosamine + phosphate
Rhea reactions: phosphoenolpyruvate + UDP-N-acetyl-alpha-D-glucosamine = UDP-N-acetyl-3-O-(1-carboxyvinyl)-alpha-D-glucosamine + phosphate (RHEA:18681)
Pathways recorded on its proteins:
- Cell wall biogenesis; peptidoglycan biosynthesis (568)

Swiss-Prot proteins (568 in 514 organisms):
- Acidiphilium cryptum (strain JF-5): murA (A5FYN4)
- Acidithiobacillus ferrooxidans (strain ATCC 23270 / DSM 14882 / CIP 104768 / NCIMB 8455) (Ferrobacillus ferrooxidans (strain ATCC 23270)): murA (B7JA12)
- Acidithiobacillus ferrooxidans (strain ATCC 53993 / BNL-5-31) (Leptospirillum ferrooxidans (ATCC 53993)): murA (B5EQE5)
- Acidobacterium capsulatum (strain ATCC 51196 / DSM 11244 / BCRC 80197 / JCM 7670 / NBRC 15755 / NCIMB 13165 / 161): murA (C1F8M5)
- Acidovorax ebreus (strain TPSY) (Diaphorobacter sp. (strain TPSY)): murA (B9MDV0)
- Acinetobacter baylyi (strain ATCC 33305 / BD413 / ADP1): murA (Q6FED0)
- Acinetobacter guillouiae (Acinetobacter genomosp. 11): murA (P33986)
- Actinobacillus pleuropneumoniae serotype 3 (strain JL03): murA (B0BQM0)
- Actinobacillus pleuropneumoniae serotype 5b (strain L20): murA (A3N1T6)
- Actinobacillus pleuropneumoniae serotype 7 (strain AP76): murA (B3H259)
- Actinobacillus succinogenes (strain ATCC 55618 / DSM 22257 / CCUG 43843 / 130Z): murA (A6VMG5)
- Aeromonas hydrophila subsp. hydrophila (strain ATCC 7966 / DSM 30187 / BCRC 13018 / CCUG 14551 / JCM 1027 / KCTC 2358 / NCIMB 9240 / NCTC 8049): murA (A0KQ23)
- Aeromonas salmonicida (strain A449): murA (A4SHW5)
- Afipia carboxidovorans (strain ATCC 49405 / DSM 1227 / KCTC 32145 / OM5) (Oligotropha carboxidovorans): murA (B6JDF7)
- Agrobacterium fabrum (strain C58 / ATCC 33970) (Agrobacterium tumefaciens (strain C58)): murA (Q8UHW9)
- Akkermansia muciniphila (strain ATCC BAA-835 / DSM 22959 / JCM 33894 / BCRC 81048 / CCUG 64013 / CIP 107961 / Muc): murA (B2UNJ3)
- Albidiferax ferrireducens (strain ATCC BAA-621 / DSM 15236 / T118) (Rhodoferax ferrireducens): murA (Q21U98)
- Alcanivorax borkumensis (strain ATCC 700651 / DSM 11573 / NCIMB 13689 / SK2): murA (Q0VS40)
- Aliarcobacter butzleri (strain RM4018) (Arcobacter butzleri): murA (A8EVW0)
- Aliivibrio fischeri (strain ATCC 700601 / ES114) (Vibrio fischeri): murA (Q5E7V0)
- Aliivibrio fischeri (strain MJ11) (Vibrio fischeri): murA (B5F9P4)
- Aliivibrio salmonicida (strain LFI1238) (Vibrio salmonicida (strain LFI1238)): murA (B6EMB5)
- Alkalilimnicola ehrlichii (strain ATCC BAA-1101 / DSM 17681 / MLHE-1): murA (Q0A6H8)
- Alteromonas mediterranea (strain DSM 17117 / CIP 110805 / LMG 28347 / Deep ecotype): murA (B4RWE6)
- Anaeromyxobacter dehalogenans (strain 2CP-C): murA (Q2IMV5)
- Anaeromyxobacter dehalogenans (strain ATCC BAA-258 / DSM 21875 / 2CP-1): murA (B8JAU0)
- Anaeromyxobacter sp. (strain Fw109-5): murA (A7HI47)
- Anaeromyxobacter sp. (strain K): murA (B4UAY6)
- Anaplasma marginale (strain Florida): murA (B9KHN2)
- Anaplasma marginale (strain St. Maries): murA (Q5PBP4)
- Aquifex aeolicus (strain VF5): murA (O67315)
- Aromatoleum aromaticum (strain DSM 19018 / LMG 30748 / EbN1) (Azoarcus sp. (strain EbN1)): murA (Q5P787)
- Azorhizobium caulinodans (strain ATCC 43989 / DSM 5975 / JCM 20966 / LMG 6465 / NBRC 14845 / NCIMB 13405 / ORS 571): murA (A8IC24)
- Azotobacter vinelandii (strain DJ / ATCC BAA-1303): murA (C1DQ65)
- Bacillus anthracis: murA1 (Q81K13), murA2 (Q81JW5)
- Bacillus cereus (strain ATCC 10987 / NRS 248): murA1 (Q72XG6), murA2 (Q72XB5)
- Bacillus cereus (strain ATCC 14579 / DSM 31 / CCUG 7414 / JCM 2152 / NBRC 15305 / NCIMB 9373 / NCTC 2599 / NRRL B-3711): murA1 (Q814X9), murA2 (Q814T6)
- Bacillus cereus (strain ZK / E33L): murA1 (Q630W1), murA2 (Q630R4)
- Bacillus licheniformis (strain ATCC 14580 / DSM 13 / JCM 2505 / CCUG 7422 / NBRC 12200 / NCIMB 9375 / NCTC 10341 / NRRL NRS-1264 / Gibson 46): murA1 (Q65DX8), murA2 (Q65DU2)
- Bacillus subtilis (strain 168): murAA (P70965), murAB (P19670)
- Bacillus thuringiensis subsp. konkukian (strain 97-27): murA1 (Q6HAZ8), murA2 (Q6HAU9)
- Bacteroides fragilis (strain ATCC 25285 / DSM 2151 / CCUG 4856 / JCM 11019 / LMG 10263 / NCTC 9343 / Onslow / VPI 2553 / EN-2): murA (Q5L9P3)
- Bacteroides fragilis (strain YCH46): murA (Q64PY6)
- Bacteroides thetaiotaomicron (strain ATCC 29148 / DSM 2079 / JCM 5827 / CCUG 10774 / NCTC 10582 / VPI-5482 / E50): murA (Q8A681)
- Bartonella henselae (strain ATCC 49882 / DSM 28221 / CCUG 30454 / Houston 1) (Rochalimaea henselae): murA (Q6G226)
- Bartonella quintana (strain Toulouse) (Rochalimaea quintana): murA (Q6FYT1)
- Bartonella tribocorum (strain DSM 28219 / CCUG 45778 / CIP 105476 / IBS 506): murA (A9IXV7)
- Baumannia cicadellinicola subsp. Homalodisca coagulata: murA (Q1LU57)
- Bdellovibrio bacteriovorus (strain ATCC 15356 / DSM 50701 / NCIMB 9529 / HD100): murA (Q6MRK7)
- Beijerinckia indica subsp. indica (strain ATCC 9039 / DSM 1715 / NCIMB 8712): murA (B2IJH9)
- Blochmanniella floridana: murA (Q7VQS0)
- Blochmanniella pennsylvanica (strain BPEN): murA (Q493Y9)
- Bordetella avium (strain 197N): murA (Q2KTT8)
- Bordetella bronchiseptica (strain ATCC BAA-588 / NCTC 13252 / RB50) (Alcaligenes bronchisepticus): murA (Q7WDY6)
- Bordetella parapertussis (strain 12822 / ATCC BAA-587 / NCTC 13253): murA (Q7W2Y6)
- Bordetella pertussis (strain Tohama I / ATCC BAA-589 / NCTC 13251): murA (Q7VSZ3)
- Bordetella petrii (strain ATCC BAA-461 / DSM 12804 / CCUG 43448 / CIP 107267 / Se-1111R): murA (A9HWD9)
- Borrelia garinii subsp. bavariensis (strain ATCC BAA-2496 / DSM 23469 / PBi) (Borreliella bavariensis): murA (Q661E8)
- Borreliella burgdorferi (strain ATCC 35210 / DSM 4680 / CIP 102532 / B31) (Borrelia burgdorferi): murA (O51428)
- Bradyrhizobium diazoefficiens (strain JCM 10833 / BCRC 13528 / IAM 13628 / NBRC 14792 / USDA 110): murA (Q89W71)
- Brucella abortus (strain 2308): murA (Q2YPB6)
- Brucella abortus (strain S19): murA (B2S906)
- Brucella abortus biovar 1 (strain 9-941): murA (Q57F97)
- Brucella canis (strain ATCC 23365 / NCTC 10854 / RM-666): murA (A9M7U1)
- Brucella melitensis biotype 1 (strain ATCC 23456 / CCUG 17765 / NCTC 10094 / 16M): murA (P65452)
- Brucella melitensis biotype 2 (strain ATCC 23457): murA (C0RGX7)
- Brucella ovis (strain ATCC 25840 / 63/290 / NCTC 10512): murA (A5VNK4)
- Brucella suis (strain ATCC 23445 / NCTC 10510): murA (B0CJN2)
- Brucella suis biovar 1 (strain 1330): murA (P65453)
- Buchnera aphidicola subsp. Acyrthosiphon pisum (strain 5A): murA (B8D9G9)
- Buchnera aphidicola subsp. Acyrthosiphon pisum (strain APS) (Acyrthosiphon pisum symbiotic bacterium): murA (P57466)
- Buchnera aphidicola subsp. Acyrthosiphon pisum (strain Tuc7): murA (B8D7S1)
- Buchnera aphidicola subsp. Baizongia pistaciae (strain Bp): murA (Q89AE9)
- Buchnera aphidicola subsp. Schizaphis graminum (strain Sg): murA (Q8K9G4)
- Burkholderia lata (strain ATCC 17760 / DSM 23089 / LMG 22485 / NCIMB 9086 / R18194 / 383): murA (Q39K93)
- Burkholderia mallei (strain ATCC 23344): murA (Q62GD7)
- Burkholderia pseudomallei (strain 1710b): murA (Q3JMZ4)
- Burkholderia pseudomallei (strain K96243): murA (Q63Q84)
- Caldanaerobacter subterraneus subsp. tengcongensis (strain DSM 15242 / JCM 11007 / NBRC 100824 / MB4) (Thermoanaerobacter tengcongensis): murA1 (Q8RD88), murA2 (Q8R9G7), murA3 (Q8R6V0)
- Campylobacter fetus subsp. fetus (strain 82-40): murA (A0RPC8)
- Campylobacter hominis (strain ATCC BAA-381 / DSM 21671 / CCUG 45161 / LMG 19568 / NCTC 13146 / CH001A): murA (A7I1U0)
- Campylobacter jejuni (strain RM1221): murA (Q5HUT8)
- Campylobacter jejuni subsp. doylei (strain ATCC BAA-1458 / RM4099 / 269.97): murA (A7H3N6)
- Campylobacter jejuni subsp. jejuni serotype O:2 (strain ATCC 700819 / NCTC 11168): murA (Q9PP65)
- Campylobacter jejuni subsp. jejuni serotype O:23/36 (strain 81-176): murA (A1VZK1)
- Campylobacter jejuni subsp. jejuni serotype O:6 (strain 81116 / NCTC 11828): murA (A8FLR7)
- Campylobacter lari (strain RM2100 / D67 / ATCC BAA-1060): murA (B9KG80)
- Carboxydothermus hydrogenoformans (strain ATCC BAA-161 / DSM 6008 / Z-2901): murA1 (Q3AAE9), murA2 (Q3A949)
- Caulobacter sp. (strain K31): murA (B0T791)
- Caulobacter vibrioides (strain ATCC 19089 / CIP 103742 / CB 15) (Caulobacter crescentus): murA (Q9A5U7)
- Caulobacter vibrioides (strain NA1000 / CB15N) (Caulobacter crescentus): murA (B8GZB1)
- Cellvibrio japonicus (strain Ueda107) (Pseudomonas fluorescens subsp. cellulosa): murA (B3PBY5)
- Cereibacter sphaeroides (strain ATCC 17023 / DSM 158 / JCM 6121 / CCUG 31486 / LMG 2827 / NBRC 12203 / NCIMB 8253 / ATH 2.4.1.) (Rhodobacter sphaeroides): murA (Q3J077)
- Cereibacter sphaeroides (strain ATCC 17025 / ATH 2.4.3) (Rhodobacter sphaeroides): murA (A4WQ33)
- Cereibacter sphaeroides (strain ATCC 17029 / ATH 2.4.9) (Rhodobacter sphaeroides): murA (A3PM22)
- Cereibacter sphaeroides (strain KD131 / KCTC 12085) (Rhodobacter sphaeroides): murA (B9KL51)
- Chelativorans sp. (strain BNC1): murA (Q11LX8)
- Chlamydia abortus (strain DSM 27085 / S26/3) (Chlamydophila abortus): murA (Q5L6U5)
- Chlamydia muridarum (strain MoPn / Nigg): murA (Q9PJT7)
- Chlamydia pneumoniae (Chlamydophila pneumoniae): murA (Q9Z7Y2)
- Chlamydia trachomatis serovar A (strain ATCC VR-571B / DSM 19440 / HAR-13): murA (Q3KLP3)
- Chlamydia trachomatis serovar D (strain ATCC VR-885 / DSM 19411 / UW-3/Cx): murA (O84461)
- Chlorobaculum parvum (strain DSM 263 / NCIMB 8327) (Chlorobium vibrioforme subsp. thiosulfatophilum): murA (B3QM48)
- Chlorobaculum tepidum (strain ATCC 49652 / DSM 12025 / NBRC 103806 / TLS) (Chlorobium tepidum): murA (Q8KEX7)
- Chlorobium chlorochromatii (strain CaD3): murA (Q3AR32)
- Chlorobium limicola (strain DSM 245 / NBRC 103803 / 6330): murA (B3EGH6)
- Chlorobium luteolum (strain DSM 273 / BCRC 81028 / 2530) (Pelodictyon luteolum): murA (Q3B5D7)
- Chlorobium phaeobacteroides (strain DSM 266 / SMG 266 / 2430): murA (A1BEN1)
- Chlorobium phaeovibrioides (strain DSM 265 / 1930) (Prosthecochloris vibrioformis (strain DSM 265)): murA (A4SFG7)
- Chloroherpeton thalassium (strain ATCC 35110 / GB-78): murA (B3QX75)
- Chromobacterium violaceum (strain ATCC 12472 / DSM 30191 / JCM 1249 / CCUG 213 / NBRC 12614 / NCIMB 9131 / NCTC 9757 / MK): murA (Q7P0X5)
- Citrobacter koseri (strain ATCC BAA-895 / CDC 4225-83 / SGSC4696): murA (A8AQ80)
- Clostridium acetobutylicum (strain ATCC 824 / DSM 792 / JCM 1419 / IAM 19013 / LMG 5710 / NBRC 13948 / NRRL B-527 / VKM B-1787 / 2291 / W): murA1 (Q97F79), murA2 (Q97DD9)
- Clostridium botulinum (strain ATCC 19397 / Type A): murA (A7FZC7)
- Clostridium perfringens (strain 13 / Type A): murA1 (Q8XID7), murA2 (Q8XH79)
- Clostridium tetani (strain Massachusetts / E88): murA1 (Q899K4), murA2 (Q898X3)
- Colwellia psychrerythraea (strain 34H / ATCC BAA-681) (Vibrio psychroerythus): murA (Q47VJ4)
- Coprothermobacter proteolyticus (strain ATCC 35245 / DSM 5265 / OCM 4 / BT): murA (B5Y8H0)
- Corynebacterium diphtheriae (strain ATCC 700971 / NCTC 13129 / Biotype gravis): murA (Q6NFK1)
- Corynebacterium efficiens (strain DSM 44549 / YS-314 / AJ 12310 / JCM 11189 / NBRC 100395): murA (Q8FMR0)
- Corynebacterium glutamicum (strain ATCC 13032 / DSM 20300 / JCM 1318 / BCRC 11384 / CCUG 27702 / LMG 3730 / NBRC 12168 / NCIMB 10025 / NRRL B-2784 / 534): murA (Q8NML5)
- Corynebacterium jeikeium (strain K411): murA (Q4JXA4)
- Coxiella burnetii (strain CbuG_Q212) (Coxiella burnetii (strain Q212)): murA (B6J0U7)
- Coxiella burnetii (strain CbuK_Q154) (Coxiella burnetii (strain Q154)): murA (B6J8R8)
- Coxiella burnetii (strain Dugway 5J108-111): murA (A9KDT8)
- Coxiella burnetii (strain RSA 331 / Henzerling II): murA (A9NDE8)
- Coxiella burnetii (strain RSA 493 / Nine Mile phase I): murA (Q83DI0)
- Cronobacter sakazakii (strain ATCC BAA-894) (Enterobacter sakazakii): murA (A7MNS2)
- Cupriavidus metallidurans (strain ATCC 43123 / DSM 2839 / NBRC 102507 / CH34) (Ralstonia metallidurans): murA (Q1LIA4)
- Cupriavidus necator (strain ATCC 17699 / DSM 428 / KCTC 22496 / NCIMB 10442 / H16 / Stanier 337) (Ralstonia eutropha): murA (Q0K685)
- Cupriavidus pinatubonensis (strain JMP 134 / LMG 1197) (Cupriavidus necator (strain JMP 134)): murA (Q46WL0)
- Cupriavidus taiwanensis (strain DSM 17343 / BCRC 17206 / CCUG 44338 / CIP 107171 / LMG 19424 / R1) (Ralstonia taiwanensis (strain LMG 19424)): murA (B3R7A2)
- Dechloromonas aromatica (strain RCB): murA (Q47AK9)
- Deinococcus deserti (strain DSM 17065 / CIP 109153 / LMG 22923 / VCD115): murA (C1CX71)
- Deinococcus geothermalis (strain DSM 11300 / CIP 105573 / AG-3a): murA (Q1IYK3)
- Deinococcus radiodurans (strain ATCC 13939 / DSM 20539 / JCM 16871 / CCUG 27074 / LMG 4051 / NBRC 15346 / NCIMB 9279 / VKM B-1422 / R1): murA (Q9RVA6)
- Delftia acidovorans (strain DSM 14801 / SPH-1): murA (A9BX80)
- Desulfatibacillum aliphaticivorans: murA (B8FKV1)
- Desulfofundulus thermocisternus (Desulfotomaculum thermocisternum): murA (Q9ZH21)
- Desulforapulum autotrophicum (strain ATCC 43914 / DSM 3382 / VKM B-1955 / HRM2) (Desulfobacterium autotrophicum): murA (C0QDM7)
- Desulfosudis oleivorans (strain DSM 6200 / JCM 39069 / Hxd3) (Desulfococcus oleovorans): murA (A8ZWM4)
- Desulfotalea psychrophila (strain LSv54 / DSM 12343): murA (Q6AJM7)
- Desulfovibrio desulfuricans (strain ATCC 27774 / DSM 6949 / MB): murA (B8J283)
- Dichelobacter nodosus (strain VCS1703A): murA (A5EYD6)
- Dinoroseobacter shibae (strain DSM 16493 / NCIMB 14021 / DFL 12): murA (A8LS12)
- Ectopseudomonas mendocina (strain ymp) (Pseudomonas mendocina): murA (A4XQN4)
- Elusimicrobium minutum (strain Pei191): murA (B2KDP9)
- Endomicrobium trichonymphae: murA (B1H052)
- Enterobacter cloacae subsp. cloacae (strain ATCC 13047 / DSM 30054 / NBRC 13535 / NCTC 10005 / WDCM 00083 / NCDC 279-56): murA (P33038)
- Enterobacter sp. (strain 638): murA (A4WF02)
- Enterococcus faecalis (strain ATCC 700802 / V583): murA1 (Q836E5), murA2 (Q831A8)
- Erwinia tasmaniensis (strain DSM 17950 / CFBP 7177 / CIP 109463 / NCPPB 4357 / Et1/99): murA (B2VGU0)
- Escherichia coli (strain 55989 / EAEC): murA (B7LHP8)
- Escherichia coli (strain ATCC 8739 / DSM 1576 / NBRC 3972 / NCIMB 8545 / WDCM 00012 / Crooks): murA (B1IQT4)
- Escherichia coli (strain K12 / MC4100 / BW2952): murA (C4ZSS8)
- Escherichia coli (strain K12): murA (P0A749)
- Escherichia coli (strain SE11): murA (B6I1R2)
- Escherichia coli (strain SMS-3-5 / SECEC): murA (B1LGF5)
- Escherichia coli (strain UTI89 / UPEC): murA (Q1R6E7)
- Escherichia coli O127:H6 (strain E2348/69 / EPEC): murA (B7UJS9)
- Escherichia coli O139:H28 (strain E24377A / ETEC): murA (A7ZS86)
- Escherichia coli O157:H7: murA (Q8X9J9)
- Escherichia coli O157:H7 (strain EC4115 / EHEC): murA (B5YS78)
- Escherichia coli O17:K52:H18 (strain UMN026 / ExPEC): murA (B7NDH3)
- Escherichia coli O1:K1 / APEC: murA (A1AG91)
- Escherichia coli O45:K1 (strain S88 / ExPEC): murA (B7MBV8)
- Escherichia coli O6:H1 (strain CFT073 / ATCC 700928 / UPEC): murA (P0A750)
- Escherichia coli O6:K15:H31 (strain 536 / UPEC): murA (Q0TCS1)
- Escherichia coli O7:K1 (strain IAI39 / ExPEC): murA (B7NKQ6)
- Escherichia coli O8 (strain IAI1): murA (B7M095)
- Escherichia coli O81 (strain ED1a): murA (B7N0X1)
- Escherichia coli O9:H4 (strain HS): murA (A8A504)
- Escherichia fergusonii (strain ATCC 35469 / DSM 13698 / CCUG 18766 / IAM 14443 / JCM 21226 / LMG 7866 / NBRC 102419 / NCTC 12128 / CDC 0568-73): murA (B7LR56)
- Fervidobacterium nodosum (strain ATCC 35602 / DSM 5306 / Rt17-B1): murA (A7HN55)
- Finegoldia magna (strain ATCC 29328 / DSM 20472 / WAL 2508) (Peptostreptococcus magnus): murA (B0S3H8)
- Fusobacterium nucleatum subsp. nucleatum (strain ATCC 25586 / DSM 15643 / BCRC 10681 / CIP 101130 / JCM 8532 / KCTC 2640 / LMG 13131 / VPI 4355): murA (Q8RIQ1)
- Geobacillus kaustophilus (strain HTA426): murA1 (Q5KUL0), murA2 (Q5KUG7)
- Geobacter metallireducens (strain ATCC 53774 / DSM 7210 / GS-15): murA (Q39YP9)
- Geobacter sulfurreducens (strain ATCC 51573 / DSM 12127 / PCA): murA (Q748B3)
- Geotalea daltonii (strain DSM 22248 / JCM 15807 / FRC-32) (Geobacter daltonii): murA (B9M0L4)
- Geotalea uraniireducens (strain Rf4) (Geobacter uraniireducens): murA (A5G8T5)
- Gillisella ampelina (strain ATCC BAA-846 / DSM 112012 / S4) (Agrobacterium vitis): murA (B9JR47)
- Glaesserella parasuis serovar 5 (strain SH0165) (Haemophilus parasuis): murA (B8F4Y1)
- Gloeobacter violaceus (strain ATCC 29082 / PCC 7421): murA (Q7NGP3)
- Gluconacetobacter diazotrophicus (strain ATCC 49037 / DSM 5601 / CCUG 37298 / CIP 103539 / LMG 7603 / PAl5): murA (A9HFN0)
- Gluconobacter oxydans (strain 621H) (Gluconobacter suboxydans): murA (Q5FSM2)
- Granulibacter bethesdensis (strain ATCC BAA-1260 / CGDNIH1): murA (Q0BTB8)
- Haemophilus ducreyi (strain 35000HP / ATCC 700724): murA (Q7VP51)
- Haemophilus influenzae (strain 86-028NP): murA (Q4QLK7)
- Haemophilus influenzae (strain ATCC 51907 / DSM 11121 / KW20 / Rd): murA (P45025)
- Haemophilus influenzae (strain PittEE): murA (A5UD24)
- Haemophilus influenzae (strain PittGG): murA (A5UIK7)
- Hahella chejuensis (strain KCTC 2396): murA (Q2SBJ4)
- Halalkalibacterium halodurans (strain ATCC BAA-125 / DSM 18197 / FERM 7344 / JCM 9153 / C-125) (Bacillus halodurans): murA1 (Q9K6I0), murA2 (Q9K6E5)
- Halorhodospira halophila (strain DSM 244 / SL1) (Ectothiorhodospira halophila (strain DSM 244 / SL1)): murA (A1WYW6)
- Halothermothrix orenii (strain H 168 / OCM 544 / DSM 9562): murA (B8CZ07)
- Hamiltonella defensa subsp. Acyrthosiphon pisum (strain 5AT): murA (C4K7J9)
- Helicobacter acinonychis (strain Sheeba): murA (Q17WZ6)
- Helicobacter hepaticus (strain ATCC 51449 / 3B1): murA (Q7VIM8)
- Helicobacter pylori (strain ATCC 700392 / 26695) (Campylobacter pylori): murA (P56189)
- Helicobacter pylori (strain DSM 105292 / G27): murA (B5Z721)
- Helicobacter pylori (strain HPAG1): murA (Q1CTM2)
- Helicobacter pylori (strain J99 / ATCC 700824) (Campylobacter pylori J99): murA (Q9ZLI6)
- Helicobacter pylori (strain P12): murA (B6JLN6)
- Helicobacter pylori (strain Shi470): murA (B2UTH9)
- Herminiimonas arsenicoxydans: murA (A4G9J3)
- Histophilus somni (strain 129Pt) (Haemophilus somnus): murA (Q0I3X9)
- Histophilus somni (strain 2336) (Haemophilus somnus): murA (B0UUW1)
- Hydrogenovibrio crunogenus (strain DSM 25203 / XCL-2) (Thiomicrospira crunogena): murA (Q31GZ1)
- Hyphomonas neptunium (strain ATCC 15444): murA (Q0C2I2)
- Idiomarina loihiensis (strain ATCC BAA-735 / DSM 15497 / L2-TR): murA (Q5R0J5)
- Jannaschia sp. (strain CCS1): murA (Q28NA9)
- Janthinobacterium sp. (strain Marseille) (Minibacterium massiliensis): murA (A6T383)
- Klebsiella pneumoniae subsp. pneumoniae (strain ATCC 700721 / MGH 78578): murA (A6TEK8)
- Klebsiella variicola (strain 342) (Klebsiella pneumoniae): murA (B5XSV2)
- Koribacter versatilis (strain Ellin345): murA (Q1IPU1)
- Kosmotoga olearia (strain ATCC BAA-1733 / DSM 21960 / TBF 19.5.1): murA (C5CFW2)
- Lactiplantibacillus plantarum (strain ATCC BAA-793 / NCIMB 8826 / WCFS1) (Lactobacillus plantarum): murA1 (Q88UU5), murA2 (Q88Z54)
- Lactobacillus acidophilus (strain ATCC 700396 / NCK56 / N2 / NCFM): murA (Q5FME5)
- Lactobacillus johnsonii (strain CNCM I-12250 / La1 / NCC 533): murA (Q74LG1)
- Lactococcus lactis subsp. lactis (strain IL1403) (Streptococcus lactis): murA1 (Q9CI17), murA2 (Q9CIP4)
- Laribacter hongkongensis (strain HLHK9): murA (C1DBX7)
- Latilactobacillus sakei subsp. sakei (strain 23K) (Lactobacillus sakei subsp. sakei): murA1 (Q38WK8), murA2 (Q38V49)
- Lawsonia intracellularis (strain PHE/MN1-00): murA (Q1MQ35)
- Legionella pneumophila (strain Lens): murA1 (Q5WYX3), murA2 (Q5WY61)
- Legionella pneumophila (strain Paris): murA (Q5X6Q6)
- Legionella pneumophila subsp. pneumophila (strain Philadelphia 1 / ATCC 33152 / DSM 7513): murA (Q5ZX85)
- Leptothrix cholodnii (strain ATCC 51168 / LMG 8142 / SP-6) (Leptothrix discophora (strain SP-6)): murA (B1XX71)
- Listeria innocua serovar 6a (strain ATCC BAA-680 / CLIP 11262): murA1 (Q927W7), murA2 (Q927U1)
- Listeria monocytogenes serotype 4b (strain F2365): murA1 (Q71WQ2), murA2 (Q71WM7)
- Listeria monocytogenes serovar 1/2a (strain ATCC BAA-679 / EGD-e): murA1 (Q8Y4C4), murA2 (Q8Y4A2)
- Magnetococcus marinus (strain ATCC BAA-1437 / JCM 17883 / MC-1): murA (A0L6Y9)
- Mannheimia succiniciproducens (strain KCTC 0769BP / MBEL55E): murA (Q65RU6)
- Maricaulis maris (strain MCS10) (Caulobacter maris): murA (Q0AQL8)
- Maridesulfovibrio salexigens (strain ATCC 14822 / DSM 2638 / NCIMB 8403 / VKM B-1763) (Desulfovibrio salexigens): murA (C6BW35)
- Marinobacter nauticus (strain ATCC 700491 / DSM 11845 / VT8) (Marinobacter aquaeolei): murA (A1U459)
- Mesorhizobium japonicum (strain LMG 29417 / CECT 9101 / MAFF 303099) (Mesorhizobium loti (strain MAFF 303099)): murA1 (Q989E5), murA2 (Q986Q6)
- Methylacidiphilum infernorum (isolate V4) (Methylokorus infernorum (strain V4)): murA (B3DYW2)
- Methylobacillus flagellatus (strain ATCC 51484 / DSM 6875 / VKM B-1610 / KT): murA (Q1H4S0)
- Methylobacterium nodulans (strain LMG 21967 / CNCM I-2342 / ORS 2060): murA (B8IH95)
- Methylobacterium radiotolerans (strain ATCC 27329 / DSM 1819 / JCM 2831 / NBRC 15690 / NCIMB 10815 / 0-1): murA (B1LUQ0)
- Methylobacterium sp. (strain 4-46): murA (B0UL80)

This is EC 2.5.1.7, UDP-N-acetylglucosamine 1-carboxyvinyltransferase.
Other names: enoylpyruvate transferase; MurA transferase; phosphoenolpyruvate-UDP-acetylglucosamine-3-enolpyruvyltransferase; phosphopyruvate-uridine diphosphoacetylglucosamine pyruvatetransferase; pyruvate-UDP-acetylglucosamine transferase; pyruvate-uridine diphospho-N-acetylglucosamine transferase; pyruvate-uridine diphospho-N-acetyl-glucosamine transferase; pyruvic-uridine diphospho-N-acetylglucosaminyltransferase; UDP-N-acetylglucosamine 1-carboxyvinyl-transferase; UDP-N-acetylglucosamine enoylpyruvyltransferase
Class: Transferases (EC 2.-.-.-) > Transferring alkyl or aryl groups, other than methyl groups (EC 2.5.-.-) > Transferring alkyl or aryl groups, other than methyl groups (EC 2.5.1.-) (part 1 of 2)
